Organism: Shewanella amazonensis (strain ATCC BAA-1098 / SB2B)

Sub-pathway: AMP from ADP
Step 1 of 1: Adenylate kinase, gene adk (Sama_1315), UniProt A1S566, EC 2.7.4.3
  AMP + ATP = 2 ADP [RHEA:12973]
  Location: Cytoplasm
  Function: Catalyzes the reversible transfer of the terminal phosphate group between ATP and AMP. Plays an important role in cellular energy homeostasis and in adenine nucleotide metabolism.
  Evidence for the pathway: by sequence model

Sub-pathway: AMP from adenine
Step 1 of 1: Adenine phosphoribosyltransferase, gene apt (Sama_1309), UniProt A1S560, EC 2.4.2.7
  AMP + diphosphate = 5-phospho-alpha-D-ribose 1-diphosphate + adenine [RHEA:16609]
  Location: Cytoplasm
  Evidence for the pathway: by sequence model

Pathway: AMP biosynthesis via salvage pathway (purine metabolism) in Shewanella amazonensis (strain ATCC BAA-1098 / SB2B).
